Data on one enzyme class from the literature (BRENDA) (part 1 of 2)

Schmidt, H.; Bode, R.; Birnbaum D. Inhibition of alpha-aminoadipate-semialdehyde dehydrogenase from Trichosporon adeninovorans by lysine and lysine analogues (1990), FEMS Microbiol. Lett., 70, 41-44.
Organisms: Blastobotrys adeninivorans
Natural substrates and products: L-alpha-aminoadipate + NAD(P)H -> L-alpha-aminoadipate-semialdehyde + NAD(P)+ + H2O (in presence of ATP and Mg2+); L-alpha-aminoadipate + NAD(P)H -> L-alpha-aminoadipate-semialdehyde + NAD(P)+ + H2O (sixth step of lysine biosynthesis)
Substrates and products: alpha-aminoadipic semialdehyde + NAD+ + H2O -> alpha-aminoadipic acid + NADH + H+; L-2-aminoadipate + NADPH -> L-2-aminoadipate 6-semialdehyde + NADP+ + H2O (in presence of ATP + Mg2+)
Cofactors: NADPH
Metals and ions: Mg2+ (required for activity)
Inhibitors (-): delta-hydroxylysine (competitive with respect to alpha-aminoadipate, non-competitive with respect to both ATP and NADPH); L-lysine (competitive with respect to alpha-aminoadipate, non-competitive with respect to both ATP and NADPH); S-(beta-aminoethyl)-L-cysteine (competitive with respect to alpha-aminoadipate, non-competitive with respect to both ATP and NADPH)
Ki: 0.007 mM for S-(beta-aminoethyl)-L-cysteine; 0.09 mM for L-lysine; 1.65 mM for delta-hydroxylysine
KM: 0.23 mM for NADPH; 0.77 mM for MgCl2; 0.78 mM for alpha-aminoadipate; 1 mM for ATP
pH optimum: 8-8.7
Purification: using DEAE-cellulose column chromatography

Chang, Y.F.; Ghosh, P.; Rao, V.V. L-pipecolic acid metabolism in human liver: L-alpha-aminoadipate delta-semialdehyde oxidoreductase (1990), Biochim. Biophys. Acta, 1038, 300-305.
Organisms: Homo sapiens
Substrates and products: L-2-aminoadipate 6-semialdehyde + NAD+ + H2O => L-2-aminoadipate + NADH
Cofactors: NAD+
Metals and ions: Cu2+ (stimulates); Mg2+ (stimulates); Mn2+ (stimulates)
Activators (+): 2-mercaptoethanol (10 mM, activates); dithiothreitol (10 mM, activates); L-cysteine (10 mM, activates)
Inhibitors (-): EDTA; FeCl3; KCN (strongly inhibits, 75% inhibition); Pb(NO3)2; Sodium diphosphate
KM: 0.181 mM for L-2-aminoadipate 6-semialdehyde; 0.454 mM for NAD+
Specific activity: 0.00077 µmol/min/mg (cytosol fraction)
Localisation: cytoplasm
Source tissue: liver
pH optimum: 8 (in 0.2 M Tris-glycine buffer containing 5 mM beta-mercaptoethanol, L-alpha-aminoadipate-semialdehyde reduction)
Storage: -20°C, 0.02 mM potassium phosphate buffer, pH 7.0, 5 mM 2-mercaptoethanol, 3 months

Samsonova, I.A.; Böttcher, F.; Werner, C.; Bode, R. Auxotrophic mutants of the yeast Trichosporon adeninovorans (1989), J. Basic Microbiol., 29, 675-683.
Organisms: Blastobotrys adeninivorans
Variants: G848K (enzyme activity not detectable); G874ade/874R/874K (lys arg double mutation in strain G874 isolated after a second induced mutagenesis in ade mutant G846); G905K (enzyme activity detectable); G982K (enzyme activity detectable); G983ade/983K (lys mutation in strain G983 isolated after a second induced mutagenesis in ade mutant G846, enzyme activity detectable); G984K (very low activity); G985K (enzyme activity not detectable)

Schmidt, H.; Bode, R.; Samsonova, I.A.; Birnbaum, D. Isolation and characterization of alpha-aminoadipate-delta-semialdehyde overproducing mutants from yeasts (1989), FEMS Microbiol. Lett., 60, 201-204.
Organisms: Candida maltosa, Meyerozyma guilliermondii
Specific activity: 0.0072 µmol/min/mg [Candida maltosa]; 0.00996 µmol/min/mg (wild type) [Meyerozyma guilliermondii]; 0.0102 µmol/min/mg (lysine auxotropic mutant G16) [Meyerozyma guilliermondii]; 0.0105 µmol/min/mg (lysine auxotropic mutant G12) [Meyerozyma guilliermondii]; 0.0108 µmol/min/mg (lysine auxotropic mutants G108 and G358) [Candida maltosa]; 0.0114 µmol/min/mg (lysine auxotropic mutant G285) [Candida maltosa]

Storts, D.R.; Bhattacharjee, J.K. Properties of revertants of lys2 and lys5 mutants as well as alpha-aminoadipate-semialdehyde dehydrogenase from Saccharomyces cerevisiae (1989), Biochem. Biophys. Res. Commun., 161, 182-186.
Organisms: Saccharomyces cerevisiae
Natural substrates and products: L-alpha-aminoadipate + NAD(P)H -> L-alpha-aminoadipate-semialdehyde + NAD(P)+ + H2O (in presence of ATP and Mg2+); L-alpha-aminoadipate + NAD(P)H -> L-alpha-aminoadipate-semialdehyde + NAD(P)+ + H2O (sixth step of lysine biosynthesis)
Substrates and products: L-2-aminoadipate + NADPH -> L-2-aminoadipate 6-semialdehyde + NADP+ + H2O (in presence of ATP + Mg2+)
Cofactors: ATP; NADPH
Metals and ions: Mg2+ (required for activity)
Molecular weight: 180000 Da (gel filtration)
Thermal stability: -70 °C (unstable); -20 °C (unstable); 4 °C (unstable); 30 °C (unstable)
Stability: addition of 10 mM 2-mercaptoethanol and protease inhibitors e.g.: 5 mM EDTA, 1 mM phenylmethylsulfonyl fluoride to the crude extract improves stability; low ionic strength: unstable
Cloning: encoded by two different genes, LYS2 and LYS5
Purification: partial, using column chromatography on DEAE-cellulose, gel filtration, hydrolxylapatite and Reactive Red-120 agarose

Ye, Z.H.; Bhattacharjee, J.K. Lysine biosynthesis pathway and biochemical blocks of lysine auxotrophs of Schizosaccharomyces pombe (1988), J. Bacteriol., 170, 5968-5970.
Organisms: Schizosaccharomyces pombe
Natural substrates and products: L-alpha-aminoadipate + NAD(P)H -> L-alpha-aminoadipate-semialdehyde + NAD(P)+ + H2O (sixth step of lysine biosynthesis); L-alpha-aminoadipate + NAD(P)H -> L-alpha-aminoadipate-semialdehyde + NAD(P)+ + H2O (alpha-aminoadipate pathway for lysine biosynthesis)

Eibel, H.; Philippsen, P. Identification of the cloned S. cerevisiae LYS2 gene by an integrative transformation approach (1983), Mol. Gen. Genet., 191, 66-73.
Organisms: Saccharomyces cerevisiae
Cloning: cloning of the LYS2 gene

Schmidt, H.; Bode, R.; Lindner, M.; Birnbaum, D. Lysine biosynthesis in the yeast Candida maltosa: properties of some enzymes and regulation of the biosynthetic pathway (1985), J. Basic Microbiol., 25, 675-681.
Organisms: Candida maltosa, Candida maltosa L4
Natural substrates and products: L-alpha-aminoadipate + NAD(P)H -> L-alpha-aminoadipate-semialdehyde + NAD(P)+ + H2O (in presence of ATP and Mg2+) [Candida maltosa, Candida maltosa L4]; L-alpha-aminoadipate + NAD(P)H -> L-alpha-aminoadipate-semialdehyde + NAD(P)+ + H2O (involved in lysine biosynthetic pathway) [Candida maltosa, Candida maltosa L4]
Substrates and products: alpha-aminoadipic semialdehyde + NAD+ + H2O -> alpha-aminoadipic acid + NADH + H+ [Candida maltosa, Candida maltosa L4]; L-2-aminoadipate + NADPH -> L-2-aminoadipate 6-semialdehyde + NADP+ + H2O (in presence of ATP + Mg2+) [Candida maltosa, Candida maltosa L4]
Cofactors: NADH (can replace NADPH with lower activity and higher Km) [Candida maltosa]; NADPH [Candida maltosa]
Metals and ions: Co2+ (stimulates) [Candida maltosa]; Cu2+ (inhibits) [Candida maltosa]; Mg2+ (stimulates) [Candida maltosa]; Mg2+ (required for activity) [Candida maltosa]; Mn2+ (stimulates) [Candida maltosa]
Inhibitors (-): Cu2+ [Candida maltosa]; Fe2+ [Candida maltosa]; glutamate (competitive inhibitor with respect to alpha-aminoadipate) [Candida maltosa]; Hg2+ [Candida maltosa]; L-aspartate (competitive inhibitor with respect to alpha-aminoadipate) [Candida maltosa]; Sn2+ [Candida maltosa]
Ki: 1.5 mM for L-glutamate [Candida maltosa]; 4.2 mM for L-aspartate [Candida maltosa]
KM: 0.1 mM for NADPH [Candida maltosa]; 0.2 mM for alpha-aminoadipate [Candida maltosa]; 0.38 mM for NADH [Candida maltosa]; 0.5 mM for ATP [Candida maltosa]; 3.8 mM for MgCl2 [Candida maltosa]
Specific activity: 0.0063 µmol/min/mg (5 mM L-lysine as supplement during growth of the enzyme) [Candida maltosa]; 0.0072 µmol/min/mg (no supplement added during growth of the enzyme) [Candida maltosa]; 0.0138 µmol/min/mg (10 mM amitrole as supplement during growth of the enzyme) [Candida maltosa]
Molecular weight: 160000 Da (gel filtration) [Candida maltosa]
pH optimum: 6.5-7.5 [Candida maltosa]
Purification: using column chromatography on Sephadex G-25 and Sephadex G-200 [Candida maltosa]

Tsai, C.H.; Henderson, L.M. Degradation of O-phosphohydroxylysine in rat liver. Purification and properties of 2-aminoadipic semialdehyde dehydrogenase (1974), J. Biol. Chem., 249, 5790-5792.
Organisms: Rattus norvegicus
Natural substrates and products: L-2-aminoadipate-semialdehyde + NAD+ -> L-2-aminoadipate + NADH (mammalian degradation of hydroxy-L-lysine via phosphohydrolysine and 2-aminoadipic semialdehyde to 2-aminoadipic acid)
Substrates and products: alpha-aminoadipic semialdehyde + NAD+ + H2O -> alpha-aminoadipic acid + NADH + H+; L-2-aminoadipate 6-semialdehyde + NAD+ + H2O -> L-2-aminoadipate + NADH
Cofactors: NAD+
KM: 0.02 mM for 2-aminoadipic semialdehyde; 0.2 mM for NAD+; 0.2 mM for alpha-aminoadipate (NAD+)
Specific activity: 0.185 µmol/min/mg
Localisation: soluble
Source tissue: liver
Molecular weight: 250000 Da (gel filtration)
pH optimum: 7.5
pH range: 5-9 (pH 5: about 30% of activity maximum, pH 9: about 40% of activity maximum)
Stability: freezing-thawing, frozen enzyme loses 10-20% of activity during each freeze-thaw cycle; lyophilization inactivates
Storage: 0°C, 50% loss of activity, 24 h
Purification: using ammonium sulfate fractionation and column chromatography on CM-Sephadex

Rodwell, V.W. delta1-piperideine-6-carboxylic acid and alpha-aminoadipic acid delta-semialdehyde (1971), Methods Enzymol., 17B, 188-199.
Organisms: Pseudomonas putida
Natural substrates and products: L-2-aminoadipate-semialdehyde + NAD+ -> L-2-aminoadipate + NADH (degradative enzyme)
Substrates and products: (S)-2,3,4,5-tetrahydropyridine-2-carboxylate + NAD+ + H2O => L-2-aminoadipate + NADH; DELTA1-piperidine 6-carboxylate + NAD+ + H2O <=> L-alpha-aminoadipate + NADH + H+; L-2-aminoadipate 6-semialdehyde + NAD+ + H2O => L-2-aminoadipate + NADH
Cofactors: NAD+
Metals and ions: no metal cofactor required
Inhibitors (-): ATP (30% inhibition at 1 mM); carbonyl reagents (e.g.: hydroxylamine, KCN, in the presence of substrate); HSO3- (in presence of substrate); hydroxylamine (in presence of substrate); KCN (in presence of substrate)
KM: 0.002 mM for DELTA1-piperidine 6-carboxylate
Specific activity: 4.9 µmol/min/mg (after purification, gel fraction)
pH optimum: 8.1 (L-alpha-aminoadipate-semialdehyde reduction)
Purification: using protamine sulfate treatment, ammonium sulfate fractionation and treatment with calcium phosphate gel

Calvert, A.F.; Rodwell, V.W. Metabolism of pipecolic acid in a Pseudomonas species. 3. L-alpha-aminoadipate delta-semialdehyde:nicotinamide adenine dinucleotide oxidoreductase (1966), J. Biol. Chem., 241, 409-414.
Organisms: Pseudomonas sp.
Substrates and products: (S)-2,3,4,5-tetrahydropyridine-2-carboxylate + NAD+ + H2O => L-2-aminoadipate + NADH; DELTA1-piperidine 6-carboxylate + NAD+ + H2O <=> L-alpha-aminoadipate + NADH + H+; L-2-aminoadipate + NADPH -> L-2-aminoadipate 6-semialdehyde + NADP+ + H2O (in presence of ATP + Mg2+; product: high specificity for L-alpha-aminoadipate-semialdehyde); L-2-aminoadipate 6-semialdehyde + NAD+ + H2O => L-2-aminoadipate + NADH; not: glutamate delta-semialdehyde DELTA1-pyrroline-5-carboxylate
Cofactors: a variety of NAD+ analogues serve as electron acceptor: deamino-NAD+, NADP+, thionicotinamide-NAD+ and 3-acetylpyridine-NAD+; NAD+
Metals and ions: no metal cofactor required
Inhibitors (-): acetaldehyde; alpha-aminoadipate; ATP (30% inhibition at 1 mM); Butyraldehyde; carbonyl reagents (e.g.: hydroxylamine, KCN, in the presence of substrate); EDTA (no inhibition observed); glutamate; HSO3- (in presence of substrate); hydroxylamine (in presence of substrate); imidazole (20% inhibition at 1 mM); KCN
KM: 0.002 mM for DELTA1-piperidine 6-carboxylate
Specific activity: 4.9 µmol/min/mg (after purification, gel fraction)
pH optimum: 8.2 (L-alpha-aminoadipate-semialdehyde reduction)
pH range: 6-9 (pH 6: about 10% of activity maximum, pH 9: about 70% of activity maximum)
Purification: using protamine sulfate treatment, ammonium sulfate fractionation and treatment with calcium phosphate gel

Fleig, U.N.; Pridmore, R.D.; Philippsen, P. Construction of LYS2 cartridges for use in genetic manipulations of Saccharomyces cerevisiae (1986), Gene, 46, 237-245.
Organisms: Saccharomyces cerevisiae
Cloning: LYS2 gene codes for alpha-aminoadipate reductase, construction and use of LYS2 cartridges

Barnes, D.A.; Thorner, J. Genetic manipulation of Saccharomyces cerevisiae by use of the LYS2 Gene (1986), Mol. Cell. Biol., 6, 2828-2838.
Organisms: Saccharomyces cerevisiae
Cloning: LYS2 gene cloned

Ford, R.A.; Bhattacharjee, J.K. Molecular properties of the lys1+ gene and the regulation of.alpha-aminoadipate reductase in Schizosaccharomyces pombe (1995), Curr. Genet., 28, 131-137.
Organisms: Saccharomyces cerevisiae, Schizosaccharomyces pombe
Substrates and products: L-2-aminoadipate + NADPH -> L-2-aminoadipate 6-semialdehyde + NADP+ + H2O (in presence of ATP + Mg2+) [Saccharomyces cerevisiae]
Inhibitors (-): L-lysine (20% inhibition at 50 mM) [Saccharomyces cerevisiae]; L-lysine (54% inhibition at 1 mM and 80% inhibition at 4 mM) [Schizosaccharomyces pombe]
Cloning: two genes, lys1+ and lys7+ are required for the synthesis of the enzyme, some regions of the enzyme sequence are similar to the sequence of Saccharomyces cerevisiae, e.g. Schizosaccharomyces pombe enzyme residues 345 through 385, and 449 through 470 [Schizosaccharomyces pombe]

Suvarna, K.; Seah, L.; Bhattacherjee, V.; Bhattacharjee, J.K. Molecular analysis of the LYS2 gene of Candida albicans: homology to peptide antibiotic synthetases and the regulation of the.alpha-aminoadipate reductase (1998), Curr. Genet., 33, 268-275.
Organisms: Candida albicans, Saccharomyces cerevisiae
Inhibitors (-): L-lysine (70% inhibition at 50 mM) [Candida albicans]; L-lysine [Saccharomyces cerevisiae]; S-(beta-aminoethyl)-L-cysteine (92% inhibition at 1 mM) [Candida albicans]
Cloning: LYS2 gene codes for alpha-aminoadipate reductase, LYS2 ORF exhibits 63% identity at the nucleotide level and 56.2% identity at the aminoacid level to the LYS2 gene of Saccharomyces cerevisiae [Candida albicans]

Casqueiro, J.; Gutierrez, S.; Banuelos, O.; Fierro, F.; Velasco, J.; Martin, J.F. Characterization of the lys2 gene of Penicillium chrysogenum encoding.alpha-aminoadipic acid reductase (1998), Mol. Gen. Genet., 259, 549-556.
Organisms: Penicillium chrysogenum
Molecular weight: 154900 Da (analysis of the nucleotide sequence of the 5.1-kb region)
Cloning: LYS2 gene codes for alpha-aminoadipate reductase, LYS2 genes encodes a protein with 49.9% identity to the Saccharomyces cerevisiae, 51.3% identity to the Schizosaccharomyces pombe and 48.12% identity to the Candida albicans alpha-aminoadipate reductases

Ehmann, D.E.; Gehring, A.M.; Walsh, C.T. Lysine biosynthesis in Saccharomyces cerevisiae: mechanism of alpha-aminoadipate reductase (Lys2) involves posttranslational phosphopantetheinylation by Lys5 (1999), Biochemistry, 38, 6171-6177.
Organisms: Saccharomyces cerevisiae
Natural substrates and products: L-alpha-aminoadipate + NAD(P)H -> L-alpha-aminoadipate-semialdehyde + NAD(P)+ + H2O
Substrates and products: alpha-aminoadipic semialdehyde + NAD+ + H2O -> alpha-aminoadipic acid + NADH + H+; L-2-aminoadipate + NADPH -> L-2-aminoadipate 6-semialdehyde + NADP+ + H2O
KM: 0.62 mM for NADPH (of Lys2)
kcat: 11.2 s-1 for alpha-aminoadipate semialdehyde (production from holo-lys2)
Post-translational modification: Lys5 demonstrates phosphopantetheinyl transferase activity toward the 14-kDa Lys2 peptidyl carrier protein fragment, with a Km of 0.001 mM and a turnover number of 3/min; side-chain modification (Lys5 is a specific posttranslational modification catalyst, using coenzyme A as a cosubstrate to phosphopantetheinylate Ser880 of the Lys2 activating it for catalysis)
Molecular weight: 31000 Da (Lys5 from induced E. coli cells); 155000 Da (full-length Lys2 from induced E. coli cells)
Cloning: Lys5 and Lys2 cloned from Saccharomyces cerevisiae DNA, overexpressed in Escherichia coli, and purified, Lys5/Lys2 pair is a two component system in which Lys5 covalently primes Lys2, allowing alpha-aminoadipate reductase activity by holo-Lys2 with catalytic cycles of autoaminoacylation and reductive clevage

Praphanphoj, V.; Sacksteder, K.A.; Gould, S.J.; Thomas, G.H.; Geraghty, M.T. Identification of the.alpha-Aminoadipic Semialdehyde Dehydrogenase-Phosphopantetheinyl Transferase Gene, the Human Ortholog of the Yeast LYS5 Gene (2001), Mol. Genet. Metab., 72, 336-342.
Organisms: Homo sapiens
Source tissue: brain (highest expression); colon; heart (high expression); kidney; leukocyte (peripheral blood); liver; lung; ovary; pancreas; placenta; prostate gland; skeletal muscle (high expression); small intestine; spleen; testis; thymus
Post-translational modification: homolog of the yeast Lys5 gene encodes alpha-aminoadipate dehydrogenase phosphopantetheinyl transferase activity, 26% identity and 44% similarity to the yeast counterpart
Cloning: one-step homologous recombination in Saccharomyces cerevisiae, expression of the human gene in the yeast rescues the lys5 knockout phenotype

Hijarrubia, M.J.; Aparicio, J.F.; Casqueiro, J.; Martin, J.F. Characterization of the lys2 gene of Acremonium chrysogenum encoding a functional.alpha-aminoadipate activating and reducing enzyme (2001), Mol. Gen. Genet., 264, 755-762.
Organisms: Acremonium chrysogenum
Natural substrates and products: L-alpha-aminoadipate + NAD(P)H -> L-alpha-aminoadipate-semialdehyde + NAD(P)+ + H2O; the enzyme catalyzes both the activation of alpha-aminoadipic acid and its reduction to semialdehyde
Substrates and products: L-2-aminoadipate + NADPH -> L-2-aminoadipate 6-semialdehyde + NADP+ + H2O
Cofactors: NADH (reaction not observed); NADPH
Post-translational modification: side-chain modification (the lys5 gene product is functionally active and can recognize apo-Lys2, transferring a 4'-phosphopantetheinyl moiety to the conserved serine residue in the peptidyl carrier domain of the protein)
Cloning: cloning of lys2, the cloned gene encodes a functional alpha-aminoadipate reductase as shown by complementation of a Penicillium chrysogenum lys2 mutant, the aminoacid sequence shows strong homology with the alpha-aminoadipate reductase encoded by lys2 genes of Candida albicans, Schizosaccharomyces pombe, Saccharomyces cerevisiae and Penicillium chrysogenum

Guo, S.; Evans, S.A.; Wilkes, M.B.; Bhattacharjee, J.K. Novel posttranslational activation of the LYS2-encoded.alpha-aminoadipate reductase for biosynthesis of lysine and site-directed mutational analysis of conserved amino acid residues in the activation domain of Candida albicans (2001), J. Bacteriol., 183, 7120-7125.
Organisms: Candida albicans
Natural substrates and products: L-alpha-aminoadipate + NAD(P)H -> L-alpha-aminoadipate-semialdehyde + NAD(P)+ + H2O
Post-translational modification: specific amino acid residues, namely G882 and S884 of the Lys2p activation domain are required, the phosphopantetheinyl transferase is required for the activation of Lys2p and not for its alpha-aminoadipate reductase activity; side-chain modification (the 150-kDa Lys2p is posttranslational modified in the presence of coenzyme A and Candida albicans lys2 mutant extract as a source of phosphopantetheinyl transferase)
Cloning: heterlogous expressed in Escherichia coli

Hijarrubia, M.J.; Aparicio, J.F.; Martin, J.F. Nitrate regulation of alpha-aminoadipate reductase formation and lysine inhibition of its activity in Penicillium chrysogenum and Acremonium chrysogenum (2002), Appl. Microbiol. Biotechnol., 59, 270-277.
Organisms: Acremonium chrysogenum, Penicillium chrysogenum
Natural substrates and products: L-2-aminoadipate + NADPH + H+ -> L-2-aminoadipate 6-semialdehyde + NADP+ + H2O (key enzyme in the branched pathway for lysine and beta-lactam biosynthesis of filamentous fungi. Nitrate has a strong negative effect on enzyme formation) [Penicillium chrysogenum, Acremonium chrysogenum]
Substrates and products: L-2-aminoadipate + NADPH + H+ -> L-2-aminoadipate 6-semialdehyde + NADP+ + H2O [Penicillium chrysogenum, Acremonium chrysogenum]
Cofactors: NADPH (no activity with NADH) [Penicillium chrysogenum, Acremonium chrysogenum]
Inhibitors (-): Lys [Acremonium chrysogenum, Penicillium chrysogenum]
Source tissue: cell culture (the activity peaks during growth-phase preceding the onset of antibiotic production, which coincides with a decrease in enzyme activity, and is lower in high cephalosporin-producing strains) [Acremonium chrysogenum]; cell culture (the activity peaks during growth-phase preceding the onset of antibiotic production, which coincides with a decrease in enzyme activity, and is lower in high penicillin-producing strains) [Penicillium chrysogenum]

Hijarrubia, M.J.; Aparicio, J.F.; Martin, J.F. Domain structure characterization of the multifunctional alpha-aminoadipate reductase from Penicillium chrysogenum by limited proteolysis. Activation of alpha-aminoadipate does not require the peptidyl carrier protein box or the reduction domain (2003), J. Biol. Chem., 278, 8250-8256.
Organisms: Penicillium chrysogenum
Substrates and products: L-2-aminoadipate + NADPH + H+ -> L-2-aminoadipate 6-semialdehyde + NADP+ + H2O (presence of ATP required); S-carboxymethyl-L-cysteine + NADPH -> ? (5% of the activity with L-2-aminoadipate)
Cofactors: NADPH
Metals and ions: Mg2+ (absolue requiremnt, optimal concentration: 10 mM); Mn2+ (optimal concentration: 5 mM, 60% of the maximal activity attained with Mg2+)
Activators (+): ATP (presence of ATP required)
Inhibitors (-): EDTA (5 mM, 75% inhibition)
KM: 0.16 mM for NADPH (pH 8, 30°C); 1.3 mM for ATP (pH 8, 30°C); 1.4 mM for L-2-aminoadipate (pH 8, 30°C)
kcat: 66 s-1 for L-2-aminoadipate (pH 8, 30°C)
Subunits: monomer (1 * 155000, SDS-PAGE)
Molecular weight: 155000 Da (1 * 155000, SDS-PAGE); 171000 Da (gel filtration)
pH optimum: 9
Temperature optimum: 25-29 °C
Thermal stability: 4 °C (1 h, stable); 30 °C (1 h, 20% loss of activity); 37 °C (15 min, 50% loss of activity)
Storage: -20°C, 50% v/v glycerol, rapid loss of activity

Alberti, A.; Ferrero, I.; Lodi, T. LYS2 gene and its mutation in Kluyveromyces lactis (2003), Yeast, 20, 1171-1175.
Organisms: Kluyveromyces lactis

Guo, S.; Bhattacharjee, J.K. Posttranslational activation, site-directed mutation and phylogenetic analyses of the lysine biosynthesis enzymes alpha-aminoadipate reductase Lys1p (AAR) and the phosphopantetheinyl transferase Lys7p (PPTase) from Schizosaccharomyces pombe (2004), Yeast, 21, 1279-1288.
Organisms: Schizosaccharomyces pombe
Natural substrates and products: L-2-aminoadipate + NADPH + H+ -> L-2-aminoadipate 6-semialdehyde + NADP+ + H2O
Substrates and products: L-2-aminoadipate + NADPH + H+ -> L-2-aminoadipate 6-semialdehyde + NADP+ + H2O (in presence of ATP)
Cofactors: NADPH
Activators (+): ATP
Variants: C125I (mutant enzyme shows no alpha-aminoadipate reductase activity); D126E (mutant enzyme shows no alpha-aminoadipate reductase activity); D94E (mutant enzyme shows no alpha-aminoadipate reductase activity); E173D (mutant enzyme shows no alpha-aminoadipate reductase activity); F93W (mutant enzyme shows no alpha-aminoadipate reductase activity); F95W (mutant enzyme shows no alpha-aminoadipate reductase activity); G124A (mutant enzyme shows no alpha-aminoadipate reductase activity); G79A (mutant enzyme shows no alpha-aminoadipate reductase activity); G910A (mutant enzyme shows no alpha-aminoadipate reductase activity); K172R (mutant enzyme shows no alpha-aminoadipate reductase activity); K177R (mutant enzyme shows no alpha-aminoadipate reductase activity); N96D (mutant enzyme shows no alpha-aminoadipate reductase activity); P81A (mutant enzyme shows no alpha-aminoadipate reductase activity); R80K (mutant enzyme shows no alpha-aminoadipate reductase activity); S913A (mutant enzyme shows no alpha-aminoadipate reductase activity); S913T (mutant enzyme shows no alpha-aminoadipate reductase activity)
Cloning: expression in Escherichia coli as an active enzyme. Exhibits significant alpha-aminoadipate reductase activity without the addition of CoA and Lys7p PPTase from Schizosaccharomyces pombe

Wang, L.; Jil, C.; Xu, Y.; Xu, J.; Dai, J.; Wu, Q.; Wu, M.; Zou, X.; Sun, L.; Gu, S.; Xie, Y.; Mao, Y. Cloning and characterization of a novel human homolog of mouse U26, a putative PQQ-dependent AAS dehydrogenase (2005), Mol. Biol. Rep., 32, 47-53.
Organisms: Homo sapiens
Natural substrates and products: L-2-aminoadipate 6-semialdehyde + NAD(P)+ + H2O -> L-2-aminoadipate + NAD(P)H + H+
Cofactors: pyrroloquinoline quinone (PQQ)
Source tissue: brain; brain (mRNA expression); brain (fetal brain cDNA library); breast cancer cell; colon; colon (mRNA expression); colonic adenocarcinoma cell (colon adenocarcinoma, CX-1); colonic adenocarcinoma cell (colon adenocarcinoma, GI-112); heart; heart (mRNA expression); kidney; kidney (high mRNA expression); leukocyte (peripheral blood leukocyte); liver; liver (high mRNA expression); lung; lung (mRNA expression); lung cancer cell (lung carcinoma, GI-117); lung cancer cell (lung carcinoma, LX-1); ovary; ovary (mRNA expression); ovary cancer cell (ovarian carcinoma, GI-102); pancreas; pancreas (high mRNA expression); peripheral blood (mRNA expression); placenta; placenta (mRNA expression); prostate; prostate adenocarcinoma cell (prostatic adenocarcinoma, PC3); prostate gland (mRNA expression); skeletal muscle (low mRNA expression); skeletal system; small intestine; small intestine (mRNA expression); spleen; spleen (high mRNA expression); testis; testis (high mRNA expression); thymus; thymus (mRNA expression)
Cloning: cDNA is cloned from a human fetal library, library is constructed in a modified pBluescript II SK+ vector, cDNA insert is sequenced

Felton, L.M.; Anthony, C. Biochemistry: role of PQQ as a mammalian enzyme cofactor? (2005), Nature, 433, E10.
Organisms: Mammalia
Cofactors: pyrroloquinoline quinone (PQQ, in discussion)

Rucker, R.; Storms, D.; Sheets, A.; Tchaparian, E.; Fascetti, A. Biochemistry: Is pyrroloquinoline quinone a vitamin? (2005), Nature, 433, E10-1.
Organisms: Mus musculus, Rattus norvegicus
Cofactors: pyrroloquinoline quinone (PQQ, in discussion) [Mus musculus, Rattus norvegicus]
Source tissue: liver [Mus musculus, Rattus norvegicus]; liver (no difference in the activity of 2-aminoadipic 6-semialdehyde dehydrogenase activity between normal fed and pyrroloquinoline quinone-deprived animals) [Mus musculus, Rattus norvegicus]

Marchitti, S.A.; Deitrich, R.A.; Vasiliou, V. Neurotoxicity and metabolism of the catecholamine-derived 3,4-dihydroxyphenylacetaldehyde and 3,4-dihydroxyphenylglycolaldehyde: the role of aldehyde dehydrogenase (2007), Pharmacol. Rev., 59, 125-150.
Organisms: Homo sapiens
Substrates and products: alpha-aminoadipic semialdehyde + NAD+ + H2O -> alpha-aminoadipic acid + NADH + H+
Cofactors: NAD+ (required)
Inhibitors (-): Disulfiram (0.01 mM)
Localisation: cytosol
Source tissue: brain; liver

Alnouti, Y.; Klaassen, C.D. Tissue distribution, ontogeny, and regulation of aldehyde dehydrogenase (Aldh) enzymes mRNA by prototypical microsomal enzyme inducers in mice (2008), Toxicol. Sci., 101, 51-64.
Organisms: Mus musculus
Substrates and products: acetaldehyde + NAD+ + H2O -> acetate + NADH + H+
Cofactors: NAD+
Localisation: cytosol; mitochondrion
Source tissue: brain; duodenum; embryo; heart; ileum; jejunum; kidney; liver (isozyme Aldh8a1 mRNA expression is highest in liver); lung; ovary; placenta; small intestine; stomach; testis; uterus

Isobe, K.; Fukuda, N.; Nagasawa, S. Analysis of selective production of Nalpha-benzyloxycarbonyl-L-aminoadipate-delta-semialdehyde and Nalpha-benzyloxycarbonyl-L-aminoadipic acid by Rhodococcus sp. AIU Z-35-1 (2008), J. Biosci. Bioeng., 105, 152-156.
Organisms: Rhodococcus sp., Rhodococcus sp. AIU Z-35-1
Substrates and products: Nalpha-benzyloxycarbonyl-L-aminoadipate-delta-semialdehyde + NAD+ + H2O -> Nalpha-benzyloxycarbonyl-L-aminoadipate + NADH + H+ [Rhodococcus sp., Rhodococcus sp. AIU Z-35-1]
Inhibitors (-): dehydrogenase activity is not inhibited by Nalpha-Z-L-lysine and Nalpha-benzyloxycarbonyl-L-aminoadipate at pH 5.0 or 7.0 [Rhodococcus sp.]; Nalpha-benzyloxycarbonyl-L-aminoadipate-delta-semialdehyde [Rhodococcus sp.]
Ki: 8.6 mM for Nalpha-benzyloxycarbonyl-L-aminoadipate-delta-semialdehyde (at pH 7.0) [Rhodococcus sp.]; 50 mM for Nalpha-benzyloxycarbonyl-L-aminoadipate-delta-semialdehyde (at pH 5.0) [Rhodococcus sp.]
KM: 0.888 mM for Nalpha-benzyloxycarbonyl-L-aminoadipate-delta-semialdehyde (at pH 5.0) [Rhodococcus sp.]; 1.34 mM for Nalpha-benzyloxycarbonyl-L-aminoadipate-delta-semialdehyde (at pH 7.0) [Rhodococcus sp.]
Specific activity: 1.44 µmol/min/mg [Rhodococcus sp.]
pH optimum: 8 (Nalpha-benzyloxycarbonyl-L-aminoadipate production by cell reaction is optimum at pH 7.0, although the enzyme exhibits optimum activity at pH 8.0) [Rhodococcus sp.]
pH range: 5-8.5 [Rhodococcus sp.]
Temperature optimum: 50 °C [Rhodococcus sp.]
Temperature range: 10-50 °C [Rhodococcus sp.]
pH stability: activity is significantly decreased in acidic pH regions, yet the difference in activity is maximum at pH 5.0. The dehydrogenase is unstable in alkaline pH regions [Rhodococcus sp.]
Thermal stability: enzyme activity at 10°C is less than 10% of the maximum activity [Rhodococcus sp.]

Enzyme: EC 1.2.1.31: L-aminoadipate-semialdehyde dehydrogenase.
Synonyms: 2-aminoadipate semialdehyde dehydrogenase, 2-aminoadipic 6-semialdehyde dehydrogenase, 2-aminoadipic semialdehyde dehydrogenase, AAR, adipic 6-semialdehyde dehydrogenase, Aldh7a1, alpha-AAR, alpha-AASA dehydrogenase, alpha-aminoadipate reductase Lys1p, alpha-aminoadipate-semialdehyde dehydrogenase, alpha-aminoadipic acid-delta-semialdehyde dehydrogenase, alpha-aminoadipic semialdehyde dehydrogenase, Alpha-AR, antiquitin, dehydrogenase, aminoadipate semialdehyde, human U26, L-alpha-aminoadipate delta-semialdehyde oxidoreductase, L-alpha-aminoadipate delta-semialdehyde:NAD oxidoreductase, L-alpha-aminoadipate delta-semialdehyde:nicotinamide adenine dinucleotide oxidoreductase, L-aminoadipate-semialdehyde dehydrogenase, Lys1p, Nalpha-Z-L-AASA dehydrogenase, U26
BRENDA pathways: aerobic toluene degradation; lysine metabolism; propanol degradation
KEGG pathways: Aminobenzoate degradation; Biosynthesis of secondary metabolites; Glycolysis / Gluconeogenesis; Lysine degradation; Microbial metabolism in diverse environments; Pyruvate metabolism; Tropane, piperidine and pyridine alkaloid biosynthesis
MetaCyc pathways: D-phenylglycine degradation; L-lysine degradation II (L-pipecolate pathway); L-lysine degradation IX; L-lysine degradation V; L-lysine degradation VI; L-lysine degradation VIII; L-lysine degradation XI; benzoate biosynthesis II (CoA-independent, non-beta-oxidative); benzoate biosynthesis III (CoA-dependent, non-beta-oxidative); ethanol degradation II; ethanol degradation III; ethanol degradation IV; hypotaurine degradation; isopropylamine degradation; mandelate degradation I; salicin biosynthesis; salicortin biosynthesis; toluene degradation to benzoate
Samsonova 1989, Protein: PAR-4 wild type and lys mutants
Calvert 1966, Protein: P2
Hijarrubia 2002, Protein: wild-type strain ATCC 11550 and the improved cephalosporin producer strain C10, ATC 48272 [Acremonium chrysogenum]; wild-type strain NRRL 1951 and a low-penicillin-producing strain Wis 54-1255 [Penicillium chrysogenum]
Hijarrubia 2002, Names used: alpha-AAR [Penicillium chrysogenum, Acremonium chrysogenum]
Alberti 2003, Protein: lys2 (Q8NJ21)
Guo 2004, Names used: AAR; alpha-aminoadipate reductase Lys1p; Lys1p
Wang 2005, Protein: AASDH (Q4L235)
Wang 2005, Names used: 2-aminoadipic 6-semialdehyde dehydrogenase; human U26; L-aminoadipate-semialdehyde dehydrogenase; U26
Felton 2005, Names used: adipic 6-semialdehyde dehydrogenase; L-aminoadipate-semialdehyde dehydrogenase
Rucker 2005, Names used: 2-aminoadipic 6-semialdehyde dehydrogenase [Mus musculus, Rattus norvegicus]; alpha-aminoadipic acid-delta-semialdehyde dehydrogenase [Mus musculus, Rattus norvegicus]; L-aminoadipate-semialdehyde dehydrogenase [Mus musculus, Rattus norvegicus]
Marchitti 2007, Protein: ALDH7A1 (P49419)
Marchitti 2007, Names used: Aldh7a1
Alnouti 2008, Protein: Aldh7a1 (Q9DBF1)
Alnouti 2008, Names used: Aldh7a1 (isozyme)
Isobe 2008, Names used: Nalpha-Z-L-AASA dehydrogenase [Rhodococcus sp.]